Pathway: L-cysteine biosynthesis
Organism: Campylobacter jejuni subsp. jejuni serotype O:2 (strain ATCC 700819 / NCTC 11168)

Class: Amino-acid biosynthesis

Sub-pathway: L-cysteine from L-serine
Step 2 of 2: Cysteine synthase B, gene cysM (Cj0912c), UniProt P71128, EC 2.5.1.47
  O-acetyl-L-serine + hydrogen sulfide = L-cysteine + acetate [RHEA:14829]
  Cofactors: pyridoxal 5'-phosphate
